LINC01973 (Homo sapiens): relations recorded in Comparative Toxicogenomics Database

LINC01973 is affected by benzo[a]pyrene [PMID 27901495]; malathion [PMID 37047231].